Pathway: glycerol degradation via glycerol kinase pathway
Organism: Mycoplasmopsis pulmonis (strain UAB CTIP) (Mycoplasma pulmonis)

Class: Polyol metabolism

Sub-pathway: sn-glycerol 3-phosphate from glycerol
Step 1 of 1: Glycerol kinase, gene glpK (MYPU_2210), UniProt Q98QY9, EC 2.7.1.30
  glycerol + ATP = sn-glycerol 3-phosphate + ADP + H(+) [RHEA:21644]
  Regulation: Inhibited by fructose 1,6-bisphosphate (FBP).
  Evidence for the pathway: by sequence model
